CHSY3
Organism: Homo sapiens
Identifier: Q70JA7
Protein name: Chondroitin sulfate synthase 3

Regulation collected from pathway and interaction resources:
- AR (Androgen receptor) regulates transcription of CHSY3 [HTRIdb; PMID 20610535]

Intercellular roles and location: intracellular, transmembrane